MNXR176507: m7GpppX diphosphatase

Reaction: m7G5-pppR-mRNAs + H2O = N(7)-methyl-GMP + mRNAs-with-5-diphosphate
Not balanced or not checked.
Compounds:
- m7G5-pppR-mRNAs (MNXM1104796; seedM:cpd28511), C16H22N5O20P4*2, charge -3, SMILES [*]OP(=O)([O-])O[C@H]1[C@@H](O)[C@H]([*])O[C@@H]1COP(=O)([O-])OP(=O)([O-])OP(=O)([O-])OC[C@H]1O[C@@H]([N+]2=CN(C)C3=C2N=C(N)NC3=O)[C@H](O)[C@@H]1O
- H2O (WATER; mnx:WATER), H2O, charge 0, SMILES [H]O[H]
- N(7)-methyl-GMP (MNXM1314; chebi:58285), C11H15N5O8P, charge -1, SMILES C[N+]1=CN([C@@H]2O[C@H](COP(=O)([O-])[O-])[C@@H](O)[C@H]2O)C2=C1C(=O)NC(N)=N2
- mRNAs-with-5-diphosphate (MNXM570922; seedM:cpd28516), HO7P2*, charge -2, SMILES [*]OP(=O)([O-])OP(=O)([O-])O[H]
EC numbers: 3.6.1.59 (5'-(N(7)-methyl 5'-triphosphoguanosine)-[mRNA] diphosphatase)

The same reaction in each source database:
- ModelSEED rxn23194 (m7GpppX diphosphatase; RXN-12826.c): H2O + m7G5-pppR-mRNAs = 2 H+ + 7-Methylguanosine 5'-phosphate + mRNAs-with-5-diphosphate
